Organism: Burkholderia pseudomallei (strain 668)

Sub-pathway: 1-deoxy-D-xylulose 5-phosphate from D-glyceraldehyde 3-phosphate and pyruvate
Step 1 of 1: 1-deoxy-D-xylulose-5-phosphate synthase, gene dxs (BURPS668_A2534), UniProt A3NMF6, EC 2.2.1.7
  D-glyceraldehyde 3-phosphate + pyruvate + H(+) = 1-deoxy-D-xylulose 5-phosphate + CO2 [RHEA:12605]
  Cofactors: Mg(2+), thiamine diphosphate
  Function: Catalyzes the acyloin condensation reaction between C atoms 2 and 3 of pyruvate and glyceraldehyde 3-phosphate to yield 1-deoxy-D-xylulose-5-phosphate (DXP).
  Evidence for the pathway: by sequence model

Pathway: 1-deoxy-D-xylulose 5-phosphate biosynthesis (metabolic intermediate biosynthesis) in Burkholderia pseudomallei (strain 668).
